A biochemical reaction

## Equation
S-Adenosyl-L-methionine + 2-Heptyl-4-hydroxyquinoline-N-oxide <=> S-Adenosyl-L-homocysteine + 2-Heptyl-1-methoxyquinolin-4(1H)-one

## Compounds
- S-Adenosyl-L-methionine (C00019, C15H22N6O5S)
- S-Adenosyl-L-homocysteine (C00021, C14H20N6O5S)
- 2-Heptyl-4-hydroxyquinoline-N-oxide (C04284, C16H21NO2)
- 2-Heptyl-1-methoxyquinolin-4(1H)-one (C22317, C17H23NO2)

Name of this reaction: S-adenosyl-L-methionine:2-heptyl-1-hydroxyquinolin-4(1H)-one methyltransferase
KEGG reaction R12667

## Enzymes
- 2-heptyl-1-hydroxyquinolin-4(1H)-one methyltransferase (EC 2.1.1.374)
